Ligand: OSGIN1
Organism: Homo sapiens
Protein name: Oxidative stress-induced growth inhibitor 1

Receptors in cell-cell communication lists:
FGFR4 (Fibroblast growth factor receptor 4): listed by NicheNet v1; predicted